LPS lipid A biosynthesis in Campylobacter lari (strain RM2100 / D67 / ATCC BAA-1060)

Class: Bacterial outer membrane biogenesis

Member: Bifunctional protein GlmU, gene glmU (Cla_0981), UniProt B9KCL5, EC 2.7.7.23, 2.3.1.157
  alpha-D-glucosamine 1-phosphate + acetyl-CoA = N-acetyl-alpha-D-glucosamine 1-phosphate + CoA + H(+) [RHEA:13725]
  N-acetyl-alpha-D-glucosamine 1-phosphate + UTP + H(+) = UDP-N-acetyl-alpha-D-glucosamine + diphosphate [RHEA:13509]
  Cofactors: Mg(2+)
  Location: Cytoplasm
  Evidence for the pathway: by sequence model
Member: UDP-3-O-acylglucosamine N-acyltransferase, gene lpxD (Cla_0811), UniProt B9KGF3, EC 2.3.1.191
  a UDP-3-O-[(3R)-3-hydroxyacyl]-alpha-D-glucosamine + a (3R)-hydroxyacyl-[ACP] = a UDP-2-N,3-O-bis[(3R)-3-hydroxyacyl]-alpha-D-glucosamine + holo-[ACP] + H(+) [RHEA:53836]
  Evidence for the pathway: by sequence model
